Regulon: CueR regulon
Species: Photorhabdus luminescens subsp. laumondii TTO1
Database: RegPrecise 3
Biological process: Copper resistance
Effector: Copper ion, (Cu+)
Regulator family: MerR
Regulator locus tag: plu3823
Regulog: CueR - Enterobacteriales
Regulator type: Transcription factor
Regulation mode: activator (repressor)
Size: 2 genes in 2 operons
Method: comparative genomics reconstruction; positions are relative to the first gene's start codon

Regulated operons:
- cueR. Site: ACCTTCCCTCAAGGGTAAGGT at -33 (score 6). Genes: cueR (plu3823): Copper-responsive transcriptional regulator, MerR family.
- copA. Site: ACCTTACCCTTGAGGGAAGGT at -129 (score 5.9). Genes: copA (plu3824): Copper-translocating P-type ATPase (EC 3.6.3.4).
